Organism: Staphylococcus epidermidis (strain ATCC 35984 / DSM 28319 / BCRC 17069 / CCUG 31568 / BM 3577 / RP62A)

Sub-pathway: 2-hydroxy-3-oxobutyl phosphate from D-ribulose 5-phosphate
Step 1 of 1: Riboflavin biosynthesis protein RibBA, gene ribBA (SERP1326), UniProt Q5HNE3, EC 4.1.99.12, 3.5.4.25
  D-ribulose 5-phosphate = (2S)-2-hydroxy-3-oxobutyl phosphate + formate + H(+) [RHEA:18457]
  GTP + 4 H2O = 2,5-diamino-6-hydroxy-4-(5-phosphoribosylamino)-pyrimidine + formate + 2 phosphate + 3 H(+) [RHEA:23704]
  Cofactors: Mg(2+), Mn(2+), Zn(2+)
  Function: Catalyzes the conversion of D-ribulose 5-phosphate to formate and 3,4-dihydroxy-2-butanone 4-phosphate.
  Function: Catalyzes the conversion of GTP to 2,5-diamino-6-ribosylamino-4(3H)-pyrimidinone 5'-phosphate (DARP), formate and pyrophosphate.
  Evidence for the pathway: by sequence model

Sub-pathway: 5-amino-6-(D-ribitylamino)uracil from GTP
Step 1 of 4: Riboflavin biosynthesis protein RibBA, gene ribBA (SERP1326), UniProt Q5HNE3, EC 4.1.99.12, 3.5.4.25
  D-ribulose 5-phosphate = (2S)-2-hydroxy-3-oxobutyl phosphate + formate + H(+) [RHEA:18457]
  GTP + 4 H2O = 2,5-diamino-6-hydroxy-4-(5-phosphoribosylamino)-pyrimidine + formate + 2 phosphate + 3 H(+) [RHEA:23704]
  Cofactors: Mg(2+), Mn(2+), Zn(2+)
  Evidence for the pathway: by sequence model

Sub-pathway: riboflavin from 2-hydroxy-3-oxobutyl phosphate and 5-amino-6-(D-ribitylamino)uracil
Step 1 of 2: 6,7-dimethyl-8-ribityllumazine synthase, gene ribH (SERP1325), UniProt Q5HNE4, EC 2.5.1.78
  (2S)-2-hydroxy-3-oxobutyl phosphate + 5-amino-6-(D-ribitylamino)uracil = 6,7-dimethyl-8-(1-D-ribityl)lumazine + phosphate + 2 H2O + H(+) [RHEA:26152]
  Function: Catalyzes the formation of 6,7-dimethyl-8-ribityllumazine by condensation of 5-amino-6-(D-ribitylamino)uracil with 3,4-dihydroxy-2-butanone 4-phosphate. This is the penultimate step in the biosynthesis of riboflavin.
  Evidence for the pathway: by sequence model

Pathway: riboflavin biosynthesis (cofactor biosynthesis) in Staphylococcus epidermidis (strain ATCC 35984 / DSM 28319 / BCRC 17069 / CCUG 31568 / BM 3577 / RP62A).
